DIO2
Organism: Homo sapiens
Identifier: Q92813
Protein name: Type II iodothyronine deiodinase

Regulation collected from pathway and interaction resources:
UBE2G2 (Ubiquitin-conjugating enzyme E2 G2) inhibits DIO2 [SIGNOR; PMID 29892818]
UBE2J1 (Ubiquitin-conjugating enzyme E2 J1) inhibits DIO2 [SIGNOR; PMID 29892818]
CREB1 (Cyclic AMP-responsive element-binding protein 1) induces transcription of DIO2 [DoRothEA-A, ExTRI, HOCOMOCO, NTNU.Curated, PAZAR, RegNetwork, TRED, DoRothEA confidence A; PMID 12082130, 21704117]
FOSB+JUN complex represses transcription of DIO2 [ExTRI, GEREDB, TFactS; PMID 17446180, 9379490]
FOSB+JUNB complex represses transcription of DIO2 [ExTRI, GEREDB, TFactS; PMID 17446180, 9379490]
FOSB+JUND complex represses transcription of DIO2 [ExTRI, GEREDB, TFactS; PMID 17446180, 9379490]
FOSL1+JUN complex represses transcription of DIO2 [ExTRI, GEREDB, TFactS; PMID 17446180, 9379490]
FOSL1+JUNB complex represses transcription of DIO2 [ExTRI, GEREDB, TFactS; PMID 17446180, 9379490]
FOSL1+JUND complex represses transcription of DIO2 [ExTRI, GEREDB, TFactS; PMID 17446180, 9379490]
FOSL2+JUN complex represses transcription of DIO2 [ExTRI, GEREDB, TFactS; PMID 17446180, 9379490]
FOSL2+JUNB complex represses transcription of DIO2 [ExTRI, GEREDB, TFactS; PMID 17446180, 9379490]
FOSL2+JUND complex represses transcription of DIO2 [ExTRI, GEREDB, TFactS; PMID 17446180, 9379490]
FOS+JUN complex represses transcription of DIO2 [ExTRI, GEREDB, TFactS; PMID 17446180, 9379490]
FOS+JUNB complex represses transcription of DIO2 [ExTRI, GEREDB, TFactS; PMID 17446180, 9379490]
FOS+JUND complex represses transcription of DIO2 [ExTRI, GEREDB, TFactS; PMID 17446180, 9379490]
JUN complex represses transcription of DIO2 [ExTRI, GEREDB, TFactS; PMID 17446180, 9379490]
JUNB complex represses transcription of DIO2 [ExTRI, GEREDB, TFactS; PMID 17446180, 9379490]
JUNB+JUND complex represses transcription of DIO2 [ExTRI, GEREDB, TFactS; PMID 17446180, 9379490]
JUND complex represses transcription of DIO2 [ExTRI, GEREDB, TFactS; PMID 17446180, 9379490]
JUN+JUNB complex represses transcription of DIO2 [ExTRI, GEREDB, TFactS; PMID 17446180, 9379490]
JUN+JUND complex represses transcription of DIO2 [ExTRI, GEREDB, TFactS; PMID 17446180, 9379490]
CEBPA (CCAAT/enhancer-binding protein alpha) induces transcription of DIO2 [ExTRI, NTNU.Curated, PAZAR, DoRothEA confidence D; PMID 22689263]
CTNNB1 (Catenin beta-1) induces transcription of DIO2 [TFactS; PMID 12782598]
FOXO3 (Forkhead box protein O3) induces transcription of DIO2 [SIGNOR; PMID 20978344]
GATA2 (Endothelial transcription factor GATA-2) induces transcription of DIO2 [PAZAR, Pavlidis2021, ReMap, DoRothEA confidence B; PMID 26571013]
RBPJ (Recombining binding protein suppressor of hairless) represses transcription of DIO2 [TFactS; PMID 15979417]
STAT3 (Signal transducer and activator of transcription 3) induces transcription of DIO2 [ExTRI, NTNU.Curated; PMID 16728495]
TBP (TATA-box-binding protein) regulates transcription of DIO2 [JASPAR, PAZAR, DoRothEA confidence C; PMID 12082130]
SRA1 acts on DIO2 [LncRNADisease; PMID 20219889]
Ubiquitination at Lys237 by UBE2J1 [SIGNOR; PMID 29892818]; UBE2G2 [SIGNOR; PMID 29892818]
Ubiquitination at Lys244 by UBE2J1 [SIGNOR; PMID 29892818]; UBE2G2 [SIGNOR; PMID 29892818]
Binding partners, no direction known: MARCHF6 [BioGRID, Lit-BM-17; PMID 19651899, 25074266]; UBE2G1 [BioGRID, HINT, Lit-BM-17; PMID 12933904, 17452445]; USP33 [HINT, HPRD, Lit-BM-17; PMID 12865408, 17452445, 24196352]; WSB1 [HINT, Lit-BM-17; PMID 15965468, 17452445, 25074266]

Intercellular roles and location: intracellular, receptor, transmembrane, transmembrane predicted
SIGNOR pathways: Thyroid Hormone Metabolism